Organism: Hyperthermus butylicus (strain DSM 5456 / JCM 9403 / PLM1-5)

Member: Geranylgeranylglyceryl phosphate synthase, gene Hbut_0005, UniProt A2BIS8, EC 2.5.1.41
  sn-glycerol 1-phosphate + (2E,6E,10E)-geranylgeranyl diphosphate = sn-3-O-(geranylgeranyl)glycerol 1-phosphate + diphosphate [RHEA:23404]
  Cofactors: Mg(2+)
  Location: Cytoplasm
  Evidence for the pathway: by sequence model
Member: Digeranylgeranylglyceryl phosphate synthase, gene Hbut_0025, UniProt A2BIU7, EC 2.5.1.42
  sn-3-O-(geranylgeranyl)glycerol 1-phosphate + (2E,6E,10E)-geranylgeranyl diphosphate = 2,3-bis-O-(geranylgeranyl)-sn-glycerol 1-phosphate + diphosphate [RHEA:18109]
  Cofactors: Mg(2+)
  Location: Cell membrane; Multi-pass membrane protein
  Evidence for the pathway: by sequence model
Member: CDP-archaeol synthase, gene carS (Hbut_1639), UniProt A2BN92, EC 2.7.7.67
  2,3-bis-O-(geranylgeranyl)-sn-glycerol 1-phosphate + CTP + H(+) = CDP-2,3-bis-O-(geranylgeranyl)-sn-glycerol + diphosphate [RHEA:25690]
  Cofactors: Mg(2+)
  Location: Cell membrane; Multi-pass membrane protein
  Function: Catalyzes the formation of CDP-2,3-bis-(O-geranylgeranyl)-sn-glycerol (CDP-archaeol) from 2,3-bis-(O-geranylgeranyl)-sn-glycerol 1-phosphate (DGGGP) and CTP. This reaction is the third ether-bond-formation step in the biosynthesis of archaeal membrane lipids.
  Evidence for the pathway: by sequence model
Member: Glycerol-1-phosphate dehydrogenase [NAD(P)+], gene egsA (Hbut_1566), UniProt A2BN26, EC 1.1.1.261
  sn-glycerol 1-phosphate + NAD(+) = dihydroxyacetone phosphate + NADH + H(+) [RHEA:21412]
  sn-glycerol 1-phosphate + NADP(+) = dihydroxyacetone phosphate + NADPH + H(+) [RHEA:21416]
  Cofactors: Zn(2+)
  Location: Cytoplasm
  Evidence for the pathway: by sequence model

Pathway: glycerophospholipid metabolism (membrane lipid metabolism) in Hyperthermus butylicus (strain DSM 5456 / JCM 9403 / PLM1-5).
